MNXR155315: reaction in the MetaNetX namespace

Reaction: H(+) (MNXM1) [side 1] + ADP (MNXM40333) [side 1] + Cob(I)yrinate a,c diamide (MNXM741370) [side 1] + phosphate (MNXM9) [side 1] = ATP (MNXM3) [side 1] + Cob(I)yrinate a,c diamide (MNXM741370) [side 2] + H2O (WATER) [side 1]
Mass and charge balanced. Transport between compartments.
Compounds:
- H(+) (MNXM1; mnx:PROTON), H, charge 1, SMILES [H+]
- ADP (MNXM40333; chebi:456216), C10H12N5O10P2, charge -3, SMILES NC1=NC=NC2=C1N=CN2[C@@H]1O[C@H](COP(=O)([O-])OP(=O)([O-])[O-])[C@@H](O)[C@H]1O
- Cob(I)yrinate a,c diamide (MNXM741370; biggM:co1dam)
- phosphate (MNXM9; chebi:43474), HO4P, charge -2, SMILES [H]OP(=O)([O-])[O-]
- ATP (MNXM3; chebi:30616), C10H12N5O13P3, charge -4, SMILES NC1=NC=NC2=C1N=CN2[C@@H]1O[C@H](COP(=O)([O-])OP(=O)([O-])OP(=O)([O-])[O-])[C@@H](O)[C@H]1O
- H2O (WATER; mnx:WATER), H2O, charge 0, SMILES [H]O[H]

The same reaction in each source database:
- BiGG CO1abc: ADP C10H12N5O10P2 [cytosol] + Phosphate [cytosol] + Cob(I)yrinate a,c diamide [cytosol] = ATP C10H12N5O13P3 [cytosol] + H2O H2O [cytosol] + Cob(I)yrinate a,c diamide [extracellular]
